A biochemical reaction

## Equation
Pyrimidine nucleoside + Orthophosphate <=> Pyrimidine + alpha-D-Ribose 1-phosphate + H+

## Compounds
  Orthophosphate (C00009, H3PO4)
  H+ (C00080, H)
  Pyrimidine (C00396, C4H4N2)
  alpha-D-Ribose 1-phosphate (C00620, C5H11O8P)
  Pyrimidine nucleoside (C03169, C9H13N2O4)

## Substrate-product pairs
  Pyrimidine / Pyrimidine nucleoside (RC00033)

The reaction described above: pyrimidine-nucleoside:orthophosphate alpha-D-ribosyltransferase
KEGG reaction R02298

## Enzymes
  and (EC 2.4.2.2)
